Pathway figure: Model of the ATM–Chk2–p53 signaling pathway upon Brca1 mutation-associated premature aging and tumorigenesis
Paper: ATM–Chk2–p53 activation prevents tumorigenesis at an expense of organ homeostasis upon Brca1 deficiency. Liu Cao, et al. EMBO J. 2006 May 17;25(10):2167-2177. PMC1462967, Figure 7
Automatic matches of the figure's words to Homo sapiens gene names (unchecked): TP53, ATM, CHEK2

Caption: Model of the ATM–Chk2–p53 signaling pathway upon Brca1 mutation-associated premature aging and tumorigenesis. ATM–Chk2–p53 signaling pathway senses DNA damage/genomic instability and acts as a gatekeeper to eliminate mutations, but, as a side effect, it may also lead to premature aging.
